# ACVR1C+ACVR2B+TDGF1
Organism: Homo sapiens

Ligands in cell-cell communication lists:
1. NODAL (Nodal homolog): listed by CellPhoneDB v5; Signaling by NODAL; ligand-receptor; PMID 15150278